D-O-Phosphoserine (cpd01665) in ModelSEED biochemistry

formula C3H6NO6P, charge -2, mass 184.0; SMILES [NH3+][C@H](COP(=O)([O-])[O-])C(=O)[O-]; InChIKey BZQFBWGGLXLEPQ-UWTATZPHSA-L

Synonyms: (2R)-2-azaniumyl-3-(phosphonatooxy)propanoate; O-Phospho-D-serine; O-phospho-D-serine

KEGG C02532; MetaCyc CPD-3722; ChEBI 58680; BiGG pser__D

Formed in:
- H+ [outside] + D-O-Phosphoserine [outside] <=> H+ [inside] + D-O-Phosphoserine [inside] (rxn05639)
Consumed in:
- H2O + D-O-Phosphoserine => Phosphate + D-Serine (rxn02046, EC 3.1.3.3)